RSF1 (Homo sapiens): relations recorded in PhosphoSitePlus

RSF1 has its phosphorylation controlled by CDK1 [PMID 18491316, 18669648, 19276368, 19351860, 19413330, 19651622 and 29 more]; PLK1 [PMID 18452278, 18491316, 18669648, 19276368, 19351860, 19413330 and 27 more].